ahrra (ZFIN:ZDB-GENE-051018-1)
Organism: Danio rerio
Type: Gene Ontology causal activity model

Annotated activities:
- ahrra has DNA binding [direct assay: PMID 18000031]
- ahrra acts causally upstream of or within regulation of transcription by RNA polymerase II [mutant phenotype: PMID 19494032]
- ahrra acts causally upstream of or within cellular response to xenobiotic stimulus [direct assay: PMID 16122694]
- ahrra acts causally upstream of or within regulation of gene expression [direct assay: PMID 16122694]
Other statements:
- ahrra (located in nucleus) [direct assay: PMID 18000031]